Curated chemical-gene interactions, Comparative Toxicogenomics Database
Organism: Homo sapiens

Interactions in context:
- AKR1B1 protein affects the reduction of the compound (PMID 11306073)
- AKR1B1 protein results in increased reduction of the compound (PMID 9890881)

Compound: hydroxypentenal (MeSH C073346)
